EC 1.1.1.10: L-xylulose reductase (BRENDA) (part 2 of 3)

Protein in Cavia porcellus: guinea pig [Hickman 1959, Alizade 1976, Hollmann 1957, Touster 1954]; DCXR (Q920N9) [Nakagawa 2002]
Reaction and mechanism in Cavia porcellus: xylitol + NADP+ = L-xylulose + NADPH + H+ (enzyme with dual function showing L-xylulose reductase and dicarbonyl reductase activities) [Nakagawa 2002]
Substrates and products in Cavia porcellus: xylitol + NADP+ <=> L-xylulose + NADPH + H+ [Hickman 1959, Alizade 1976, Hollmann 1957, Touster 1954]; L-xylulose + NADPH + H+ <=> L-xylitol + NADP+ [Hollmann 1957, Touster 1954]; no activity in the mitochondrial fraction with D-xylulose, D-sorbose, L-sorbose, L-erythrulose, D-fructose, D-sorbitol, L-arabitol, D-gulitol, D-talitol [Touster 1954]; 1,4-dibromo-2,3-butanedione + NAD(P)H <=> ? + NAD(P)+ (dicarbonyl reductase activity, best substrate, NADPH is the preferred cofactor, forward reaction is preferred) [Nakagawa 2002]; D-erythrose + NADPH <=> ? (reductase activity) [Nakagawa 2002]; D-ribulose + NADPH <=> D-ribitol + NADP+ (reductase activity) [Nakagawa 2002]; D-threose + NADPH <=> D-threitol + NADP+ (reductase activity) [Nakagawa 2002]; D-xylulose + NADPH + H+ <=> D-xylitol + NADP+ (reductase activity) [Nakagawa 2002]; diacetyl + NAD(P)H <=> acetoin + NAD(P)+ (dicarbonyl reductase activity, NADPH is the preferred cofactor) [Nakagawa 2002]; DL-glyceraldehyde + NADPH <=> dihydroxyacetone + NADP+ (reductase activity, forward reaction is highly preferred) [Nakagawa 2002]; L-erythrulose + NADPH <=> ? (reductase activity) [Nakagawa 2002]; L-threose + NADPH <=> L-threitol + NADP+ (reductase activity) [Nakagawa 2002]; L-xylulose + NADH + H+ <=> xylitol + NAD+ [Nakagawa 2002]; L-xylulose + NADPH + H+ <=> L-xylitol + NADP+ (reductase activity) [Nakagawa 2002]; substrate specificity for dicarbonyl reductase activity, overview [Nakagawa 2002]
Cofactors in Cavia porcellus: NAD+ (preference for, coenzyme-binding domain is a beta-alpha-beta-fold typical for NAD+ dehydrogenases) [Alizade 1976]; NADP+ (B-specific hydrogen transfer from xylitol to NADP+) [Alizade 1976]; NAD+ (much less effective than NADP+) [Hollmann 1957]; NADP+ (much more effective than NAD+) [Hollmann 1957]; NAD+ [Nakagawa 2002]; NADH [Nakagawa 2002]; NADP+ (preferred cofactor, reverse reaction) [Nakagawa 2002]; NADPH (preferred cofactor, forward reaction) [Nakagawa 2002]
Metals and ions in Cavia porcellus: Mg2+ [Hollmann 1957]
Inhibitors (-) in Cavia porcellus: iodoacetate (not inhibitory) [Hickman 1959]; not: EDTA [Hickman 1959]; p-chloromercuribenzoate [Hickman 1959]; iodoacetate (complete inhibition of L-xylulose reductive activity at 5 mM) [Hollmann 1957]; aminopyrine (70 mM) [Touster 1954]; fluoride (50 mM) [Touster 1954]; phosphate buffer [Touster 1954]
KM in Cavia porcellus: 0.29 mM for L-xylulose [Hickman 1959]; 0.002 mM for NADP+ (pH 7.0, 25°C) [Nakagawa 2002]; 0.005 mM for NADPH (pH 7.0, 25°C) [Nakagawa 2002]; 0.05 mM for L-xylulose (pH 7.0, 25°C) [Nakagawa 2002]; 0.52 mM for diacetyl (pH 7.0, 25°C) [Nakagawa 2002]; 0.59 mM for D-erythrose (pH 7.0, 25°C) [Nakagawa 2002]; 0.69 mM for NADH (pH 7.0, 25°C) [Nakagawa 2002]; 1.4 mM for DL-glyceraldehyde (pH 7.0, 25°C) [Nakagawa 2002]; 2 mM for L-erythrulose (pH 7.0, 25°C) [Nakagawa 2002]; 2 mM for D-threose (pH 7.0, 25°C) [Nakagawa 2002]; 2.9 mM for L-threose (pH 7.0, 25°C) [Nakagawa 2002]; 7.8 mM for D-ribulose (pH 7.0, 25°C) [Nakagawa 2002]; 10 mM for xylitol (pH 7.0, 25°C) [Nakagawa 2002]; 13 mM for acetoin (pH 7.0, 25°C) [Nakagawa 2002]; 14 mM for D-threitol (pH 7.0, 25°C) [Nakagawa 2002]; 18 mM for D-xylulose (pH 7.0, 25°C) [Nakagawa 2002]; 36 mM for dihydroxyacetone (pH 7.0, 25°C) [Nakagawa 2002]
kcat in Cavia porcellus: 2-8 s-1 for D-erythrose (pH 7.0, 25°C) [Nakagawa 2002]; 3.8 s-1 for dihydroxyacetone (pH 7.0, 25°C) [Nakagawa 2002]; 6.9 s-1 for acetoin (pH 7.0, 25°C) [Nakagawa 2002]; 7.8 s-1 for D-ribulose (pH 7.0, 25°C) [Nakagawa 2002]; 15 s-1 for D-threitol (pH 7.0, 25°C) [Nakagawa 2002]; 19 s-1 for D-xylulose (pH 7.0, 25°C) [Nakagawa 2002]; 20 s-1 for xylitol (pH 7.0, 25°C) [Nakagawa 2002]; 20 s-1 for DL-glyceraldehyde (pH 7.0, 25°C) [Nakagawa 2002]; 23 s-1 for NADP+ (pH 7.0, 25°C) [Nakagawa 2002]; 24 s-1 for diacetyl (pH 7.0, 25°C) [Nakagawa 2002]; 24 s-1 for L-erythrulose (pH 7.0, 25°C) [Nakagawa 2002]; 26 s-1 for NADPH (pH 7.0, 25°C) [Nakagawa 2002]; 27 s-1 for L-threose (pH 7.0, 25°C) [Nakagawa 2002]; 32 s-1 for D-threose (pH 7.0, 25°C) [Nakagawa 2002]; 37 s-1 for L-xylulose (pH 7.0, 25°C) [Nakagawa 2002]; 76 s-1 for NADH (pH 7.0, 25°C) [Nakagawa 2002]
Specific activity in Cavia porcellus: 143 µmol/min/mg (purified native enzyme, L-xylulose reductase activity) [Nakagawa 2002]
Localisation in Cavia porcellus: cytosol [Nakagawa 2002]
Source tissue in Cavia porcellus: liver [Hickman 1959, Alizade 1976, Hollmann 1957, Touster 1954]; kidney [Touster 1954]; brain (low expression level) [Nakagawa 2002]; epididymis [Nakagawa 2002]; heart [Nakagawa 2002]; kidney (high content) [Nakagawa 2002]; liver (high content) [Nakagawa 2002]; lung (high content) [Nakagawa 2002]; spleen (low expression level) [Nakagawa 2002]; testis (low expression level) [Nakagawa 2002]
pH optimum in Cavia porcellus: 7 [Hickman 1959]; 7.5 (approximately) [Hollmann 1957]; 7 (assay at) [Nakagawa 2002]
Temperature optimum in Cavia porcellus: 25 °C (assay at) [Nakagawa 2002]
pH stability in Cavia porcellus: 4 (2°C, 2 h stable) [Hollmann 1957]; 9 (room temperature, several h stable) [Hollmann 1957]
Thermal stability in Cavia porcellus: 50 °C (20 min stable) [Hollmann 1957]
Stability in Cavia porcellus: inactivation during dialysis [Hollmann 1957]
Storage in Cavia porcellus: frozen, ammonium sulfate precipitate, several days [Hickman 1959]; 2°C, aqueous solution, many weeks [Hollmann 1957]; 0°C, mitochondria, 0.15 M KCl- 0.01 M NaHCO3, minimum 2 days [Touster 1954]
Cloning in Cavia porcellus: DNA sequence determination and analysis, expression in Escherichia coli strain BL21(DE3) [Nakagawa 2002]
Purification in Cavia porcellus: partial [Hickman 1959]; recombinant enzyme from Escherichia coli, native from liver [Nakagawa 2002]
Names used in Cavia porcellus: XR [Nakagawa 2002]

Protein in Mesocricetus auratus: DCXR (Q91XV4) [Nakagawa 2002]; male golden hamster, 3 and 8 weeks old [Saint-Cyr 2004]
Reaction and mechanism in Mesocricetus auratus: xylitol + NADP+ = L-xylulose + NADPH + H+ (enzyme with dual function showing L-xylulose reductase and dicarbonyl reductase activities) [Nakagawa 2002]; xylitol + NADP+ = L-xylulose + NADPH + H+ (immunological analysis revealed that the dicarbonyl/L-xylulose reductase is not identical with the sperm protein P26h) [Saint-Cyr 2004]
Substrates and products in Mesocricetus auratus: 1,4-dibromo-2,3-butanedione + NAD(P)H <=> ? + NAD(P)+ (dicarbonyl reductase activity, best substrate, NADPH is the preferred cofactor, forward reaction is preferred) [Nakagawa 2002]; D-erythrose + NADPH <=> ? (reductase activity) [Nakagawa 2002]; D-ribulose + NADPH <=> D-ribitol + NADP+ (reductase activity) [Nakagawa 2002]; D-threose + NADPH <=> D-threitol + NADP+ (reductase activity) [Nakagawa 2002]; D-xylulose + NADPH + H+ <=> D-xylitol + NADP+ (reductase activity) [Nakagawa 2002]; diacetyl + NAD(P)H <=> acetoin + NAD(P)+ (dicarbonyl reductase activity, NADPH is the preferred cofactor) [Nakagawa 2002]; DL-glyceraldehyde + NADPH <=> dihydroxyacetone + NADP+ (reductase activity, forward reaction is highly preferred) [Nakagawa 2002]; DL-threitol + NAD+ -> D-threose + NADH [Nakagawa 2002]; L-erythrulose + NADPH <=> ? (reductase activity) [Nakagawa 2002]; L-threose + NADPH <=> L-threitol + NADP+ (reductase activity) [Nakagawa 2002]; L-xylulose + NADPH + H+ <=> L-xylitol + NADP+ (reductase activity) [Nakagawa 2002]; L-xylulose + NADPH + H+ <=> xylitol + NADP+ [Nakagawa 2002]; substrate specificity for dicarbonyl reductase activity, overview [Nakagawa 2002]; xylitol + NAD+ <=> L-xylulose + NADH + H+ [Nakagawa 2002]
Cofactors in Mesocricetus auratus: NAD+ [Nakagawa 2002]; NADH [Nakagawa 2002]; NADP+ (preferred cofactor, reverse reaction) [Nakagawa 2002]; NADPH (preferred cofactor, forward reaction) [Nakagawa 2002]
Inhibitors (-) in Mesocricetus auratus: 3-hydroxybutyric acid (50% inhibition at 1.0 mM) [Nakagawa 2002]; acetoacetic acid (50% inhibition at 1.8 mM) [Nakagawa 2002]; heptanoic acid (50% inhibition at 1.4 mM) [Nakagawa 2002]; hexanoic acid (50% inhibition at 0.40 mM) [Nakagawa 2002]; acetic acid is a poor inhibitor [Nakagawa 2002]; n-butyric acid (50% inhibition at 0.026 mM) [Nakagawa 2002]; octanoic acid (50% inhibition at 2.5 mM) [Nakagawa 2002]; oxaloacetic acid (50% inhibition at 2.5 mM) [Nakagawa 2002]; pentanoic acid (50% inhibition at 0.20 mM) [Nakagawa 2002]; propionic acid (50% inhibition at 0.096 mM) [Nakagawa 2002]; Pyruvic acid (50% inhibition at 0.88 mM) [Nakagawa 2002]; threonic acid (50% inhibition at 0.75 mM) [Nakagawa 2002]
KM in Mesocricetus auratus: 0.003 mM for NADPH (pH 7.0, 25°C) [Nakagawa 2002]; 0.003 mM for NADP+ (pH 7.0, 25°C) [Nakagawa 2002]; 0.12 mM for NADH (pH 7.0, 25°C) [Nakagawa 2002]; 0.2 mM for diacetyl (pH 7.0, 25°C) [Nakagawa 2002]; 0.26 mM for L-xylulose (pH 7.0, 25°C) [Nakagawa 2002]; 0.91 mM for NAD+ (pH 7.0, 25°C) [Nakagawa 2002]; 2.7 mM for D-threose (pH 7.0, 25°C) [Nakagawa 2002]; 2.9 mM for L-erythrulose (pH 7.0, 25°C) [Nakagawa 2002]; 3.3 mM for acetoin (pH 7.0, 25°C) [Nakagawa 2002]; 3.9 mM for D-erythrose (pH 7.0, 25°C) [Nakagawa 2002]; 4.3 mM for L-threose (pH 7.0, 25°C) [Nakagawa 2002]; 5.1 mM for DL-glyceraldehyde (pH 7.0, 25°C) [Nakagawa 2002]; 6.3 mM for D-ribulose (pH 7.0, 25°C) [Nakagawa 2002]; 12 mM for D-xylulose (pH 7.0, 25°C) [Nakagawa 2002]; 34 mM for D-threitol (pH 7.0, 25°C) [Nakagawa 2002]; 40 mM for xylitol (pH 7.0, 25°C) [Nakagawa 2002]; 60 mM for dihydroxyacetone (pH 7.0, 25°C) [Nakagawa 2002]
kcat in Mesocricetus auratus: 2-8 s-1 for NADH (pH 7.0, 25°C) [Nakagawa 2002]; 2-8 s-1 for xylitol (pH 7.0, 25°C) [Nakagawa 2002]; 3-6 s-1 for L-xylulose (pH 7.0, 25°C) [Nakagawa 2002]; 6.9 s-1 for D-xylulose (pH 7.0, 25°C) [Nakagawa 2002]; 6.9 s-1 for acetoin (pH 7.0, 25°C) [Nakagawa 2002]; 8.7 s-1 for dihydroxyacetone (pH 7.0, 25°C) [Nakagawa 2002]; 16 s-1 for D-threitol (pH 7.0, 25°C) [Nakagawa 2002]; 22 s-1 for DL-glyceraldehyde (pH 7.0, 25°C) [Nakagawa 2002]; 23 s-1 for D-erythrose (pH 7.0, 25°C) [Nakagawa 2002]; 23 s-1 for L-threose (pH 7.0, 25°C) [Nakagawa 2002]; 25 s-1 for L-erythrulose (pH 7.0, 25°C) [Nakagawa 2002]; 26 s-1 for NADP+ (pH 7.0, 25°C) [Nakagawa 2002]; 27 s-1 for NADPH (pH 7.0, 25°C) [Nakagawa 2002]; 30 s-1 for diacetyl (pH 7.0, 25°C) [Nakagawa 2002]; 31 s-1 for D-ribulose (pH 7.0, 25°C) [Nakagawa 2002]; 31 s-1 for D-threose (pH 7.0, 25°C) [Nakagawa 2002]; 44 s-1 for NAD+ (pH 7.0, 25°C) [Nakagawa 2002]
Specific activity in Mesocricetus auratus: 642 µmol/min/mg (purified native enzyme, L-xylulose reductase activity) [Nakagawa 2002]
Localisation in Mesocricetus auratus: perinuclear space [Saint-Cyr 2004]
Source tissue in Mesocricetus auratus: brain (low expression level) [Nakagawa 2002]; epididymis (low expression level) [Nakagawa 2002]; heart (low expression level) [Nakagawa 2002]; kidney (high content) [Nakagawa 2002]; liver (high content) [Nakagawa 2002]; lung (low expression level) [Nakagawa 2002]; spleen (low expression level) [Nakagawa 2002]; testis (low expression level) [Nakagawa 2002]; epididymis (from caput, corpus, and cauda, activity in descending order) [Saint-Cyr 2004]; epithelium (epididymal) [Saint-Cyr 2004]
Subunits in Mesocricetus auratus: x * 31000, SDS-PAGE [Saint-Cyr 2004]
Molecular weight in Mesocricetus auratus: 31000 Da (x * 31000, SDS-PAGE) [Saint-Cyr 2004]
pH optimum in Mesocricetus auratus: 7 (assay at) [Nakagawa 2002]
Temperature optimum in Mesocricetus auratus: 25 °C (assay at) [Nakagawa 2002]
Purification in Mesocricetus auratus: recombinant enzyme from Escherichia coli, native from liver [Nakagawa 2002]
Names used in Mesocricetus auratus: XR [Nakagawa 2002]; DCXR [Saint-Cyr 2004]; dicarbonyl/L-xylulose reductase [Saint-Cyr 2004]; P31h [Saint-Cyr 2004]

Protein in Caenorhabditis elegans: dhs-21 (Q21929) (gene dhs-21) [Son 2011]
Natural substrates and products in Caenorhabditis elegans: L-xylulose + NADPH + H+ => xylitol + NADP+ [Son 2011]; dicarbonyl/L-xylulose reductase is bifunctional [Son 2011]
Substrates and products in Caenorhabditis elegans: D-erythrose + NADPH + H+ => ? + NADP+ [Son 2011]; D-threose + NADPH + H+ => ? + NADP+ [Son 2011]; D-xylulose + NADPH + H+ -> xylitol + NADP+ [Son 2011]; L-erythrulose + NADPH + H+ => ? + NADP+ [Son 2011]; L-ribulose + NADPH + H+ -> ? + NADP+ (low activity) [Son 2011]; substrate specificity, overview [Son 2011]
Cofactors in Caenorhabditis elegans: no activity with NADH [Son 2011]; NADPH [Son 2011]
KM in Caenorhabditis elegans: 0.17 mM for L-erythrulose (pH 7.0, temperature not specified in the publication) [Son 2011]; 0.18 mM for L-ribulose (pH 7.0, temperature not specified in the publication) [Son 2011]; 0.27 mM for D-erythrose (pH 7.0, temperature not specified in the publication) [Son 2011]; 0.66 mM for L-xylulose (pH 7.0, temperature not specified in the publication) [Son 2011]; 0.68 mM for D-threose (pH 7.0, temperature not specified in the publication) [Son 2011]; 2.58 mM for D-xylulose (pH 7.0, temperature not specified in the publication) [Son 2011]
kcat in Caenorhabditis elegans: 0.49 s-1 for L-ribulose (pH 7.0, temperature not specified in the publication) [Son 2011]; 1.22 s-1 for D-xylulose (pH 7.0, temperature not specified in the publication) [Son 2011]; 1.8 s-1 for D-erythrose (pH 7.0, temperature not specified in the publication) [Son 2011]; 2.32 s-1 for D-threose (pH 7.0, temperature not specified in the publication) [Son 2011]; 3.32 s-1 for L-erythrulose (pH 7.0, temperature not specified in the publication) [Son 2011]; 4.98 s-1 for L-xylulose (pH 7.0, temperature not specified in the publication) [Son 2011]
kcat/KM in Caenorhabditis elegans: 0.36 mM-1 s-1 for L-ribulose (pH 7.0, temperature not specified in the publication) [Son 2011]; 0.47 mM-1 s-1 for D-xylulose (pH 7.0, temperature not specified in the publication) [Son 2011]; 3.42 mM-1 s-1 for D-threose (pH 7.0, temperature not specified in the publication) [Son 2011]; 6.75 mM-1 s-1 for D-erythrose (pH 7.0, temperature not specified in the publication) [Son 2011]; 7.55 mM-1 s-1 for L-xylulose (pH 7.0, temperature not specified in the publication) [Son 2011]; 19.03 mM-1 s-1 for L-erythrulose (pH 7.0, temperature not specified in the publication) [Son 2011]
Function in Caenorhabditis elegans: malfunction (dhs-21 null mutants show defects in longevity, reproduction and egg-laying) [Son 2011]; metabolism (dicarbonyl/L-xylulose reductase converts L-xylulose into xylitol, and reduces various alpha-dicarbonyl compounds, performing a dual role in carbohydrate metabolism and detoxification) [Son 2011]; physiological function (the enzyme is essential for normal life span and reproduction) [Son 2011]
Expression in Caenorhabditis elegans: down-regulated (knock-down of daf-16 and elt-2 transcription factors affects dhs-21 expression) [Son 2011]
Localisation in Caenorhabditis elegans: plasma membrane (of spermatids) [Son 2011]
Source tissue in Caenorhabditis elegans: gonadal sheath cell [Son 2011]; intestine [Son 2011]; spermathecal-uterine valve [Son 2011]; spermatid [Son 2011]; uterine seam cell [Son 2011]
Variants in Caenorhabditis elegans: library screening and isolation of a dhs-21 deletion mutant [Son 2011]
pH optimum in Caenorhabditis elegans: 7 (assay at) [Son 2011]
Cloning in Caenorhabditis elegans: gene dhs-21, DNA and amino acid sequence determination and analysis, the dhs-21 gene is physically mapped to the cosmid R11D1 between the sma-1 and mes-4genes on chromosome V, expression of His6-tagged enzyme. Spatial and temporal expression pattern of the DHS-21-GFP construct in transgenic worms, overview [Son 2011]
Names used in Caenorhabditis elegans: DCXR [Son 2011]; dicarbonyl/L-xylulose reductase [Son 2011]

Protein in Aspergillus niger: studied in [Witteveen 1994, Mojzita 2010]
Natural substrates and products in Aspergillus niger: L-xylulose + NADPH + H+ <=> L-xylitol + NADP+ [Witteveen 1994]
Substrates and products in Aspergillus niger: D-sorbitol + NADP+ -> ? [Witteveen 1994]; minimal reductive activity also with D-xylulose, D-erythrose and dihydroxyacetone [Witteveen 1994]; xylitol + NADP+ <=> L-xylulose + NADPH + H+ [Witteveen 1994]; D-ribulose + NADPH + H+ -> D-ribitol + NADP+ [Mojzita 2010]; L-xylulose + NADPH + H+ <=> L-xylitol + NADP+ [Mojzita 2010]; no substrate: D-fructose, D-sorbose, L-sorbose, xylitol, D-arabitol, L-arabitol, ribitol, D-sorbitol and galactitol [Mojzita 2010]
Cofactors in Aspergillus niger: determination of Ki of NADP+ and NADPH in competition with each other [Witteveen 1994]; NAD+ (no activity with) [Witteveen 1994]; NADP+ [Witteveen 1994]; NADPH (preference for) [Witteveen 1994]; no activitiy with NADH [Mojzita 2010]; NADPH [Mojzita 2010]
KM in Aspergillus niger: 0.03 mM for NADPH [Witteveen 1994]; 0.13 mM for NADP+ [Witteveen 1994]; 17 mM for L-xylulose [Witteveen 1994]; 925 mM for xylitol [Witteveen 1994]; 25 mM for L-xylulose (pH 7.0, 22°C) [Mojzita 2010]
Specific activity in Aspergillus niger: 33 µmol/min/mg (xylitol oxidation, NADP+) [Witteveen 1994]; 200 µmol/min/mg (L-xylulose reduction, NADPH) [Witteveen 1994]; 1 µmol/min/mg (substrate xylitol, pH 7.0, 22°C) [Mojzita 2010]; 1.4 µmol/min/mg (substrate ribulose, pH 7.0, 22°C) [Mojzita 2010]; 1.8 µmol/min/mg (substrate L-xylulose, pH 7.0, 22°C) [Mojzita 2010]
Function in Aspergillus niger: physiological function (deletion results in a strain lacking the NADPH-specific L-xylulose reductase activity and having reduced growth on L-arabinose) [Mojzita 2010]
Expression in Aspergillus niger: up-regulated (expression is upregulated upon growth on L-arabinose) [Mojzita 2010]
Subunits in Aspergillus niger: octamer (8 * 32000, SDS-PAGE) [Witteveen 1994]
Molecular weight in Aspergillus niger: 32000 Da (8 * 32000, SDS-PAGE) [Witteveen 1994]; 250000 Da (gel filtration) [Witteveen 1994]
pH optimum in Aspergillus niger: 6.5 (reduction of L-xylulose) [Witteveen 1994]; 10-11 (oxidation of xylitol) [Witteveen 1994]
pH range in Aspergillus niger: 5-8.5 (reduction of L-xylulose) [Witteveen 1994]; 8-11.5 (oxidation of xylitol) [Witteveen 1994]
Storage in Aspergillus niger: 4°C, Tris-HCl 20 mM, pH 7.0, at leat several weeks [Witteveen 1994]
Cloning in Aspergillus niger: expression in Saccharomyces cerevisiae [Mojzita 2010]
Names used in Aspergillus niger: xylitol:NAD+ 2-oxidoreductase, EC 1.1.1.9, is termed as xylitol dehydrogenase [Witteveen 1994]

Protein in Trichoderma reesei: lxr1 (Q8NK50) (gene lxr3 or tre60033) [Metz 2013]
Natural substrates and products in Trichoderma reesei: xylitol + NADP+ <=> L-xylulose + NADPH + H+ [Metz 2013]
Substrates and products in Trichoderma reesei: D-fructose + NADPH + H+ -> ? + NADP+ (low activity) [Metz 2013]; D-ribulose + NADPH + H+ -> ? + NADP+ [Metz 2013]; D-sorbitol + NADP+ -> D-sorbose + NADPH + H+ [Metz 2013]; D-xylulose + NADPH + H+ -> xylitol + NADP+ (low activity) [Metz 2013]; L-sorbose + NADPH + H+ -> L-sorbitol + NADP+ (low activity) [Metz 2013]; L-xylulose + NADPH + H+ <=> xylitol + NADP+ (preferred substrate) [Metz 2013]; substrate specificity, overview. No activity with L-xylo-3-hexulose, D-sorbose, D-ribitol, D-arabitol, or L-arabitol [Metz 2013]
Cofactors in Trichoderma reesei: NADP+ [Metz 2013]; NADPH [Metz 2013]
KM in Trichoderma reesei: 0.13 mM for NADPH (pH 7.0, 30°C, recombinant enzyme, with L-xylulose) [Metz 2013]; 16 mM for L-xylulose (pH 7.0, 30°C, recombinant enzyme) [Metz 2013]; 100 mM for xylitol (pH 7.0, 30°C, recombinant enzyme) [Metz 2013]; 105 mM for D-ribulose (pH 7.0, 30°C, recombinant enzyme) [Metz 2013]; 250 mM for D-sorbitol (pH 7.0, 30°C, recombinant enzyme) [Metz 2013]
kcat in Trichoderma reesei: 1 s-1 for xylitol (pH 7.0, 30°C, recombinant enzyme) [Metz 2013]; 1.8 s-1 for D-sorbitol (pH 7.0, 30°C, recombinant enzyme) [Metz 2013]; 7.75 s-1 for NADPH (pH 7.0, 30°C, recombinant enzyme, with L-xylulose) [Metz 2013]; 8.24 s-1 for D-ribulose (pH 7.0, 30°C, recombinant enzyme) [Metz 2013]; 11.4 s-1 for L-xylulose (pH 7.0, 30°C, recombinant enzyme) [Metz 2013]
Function in Trichoderma reesei: evolution (L-xylulose reductases belong to the superfamily of short chain dehydrogenases and reductases (SDRs)) [Metz 2013]; malfunction (deletion of lxr3 affects growth on L-arabinose and L-arabitol and reduces total NADPH-dependent LXR activity in cell free extracts) [Metz 2013]; metabolism (the enzyme catalyzes the NADPH-dependent reduction of L-xylulose to xylitol in L-arabinose and glucuronic acid catabolism) [Metz 2013]; physiological function (the L-xylulose reductase is essential for L-arabinose catabolism in Trichoderma reesei) [Metz 2013]
Expression in Trichoderma reesei: up-regulated (transcription of lxr3 is specifically induced by L-arabinose and L-arabitol) [Metz 2013]
Variants in Trichoderma reesei: deletion of gene lxr3 leads to a significant reduction in NADPH specific LXR activity after replacement to both media containing L-arabinose [Metz 2013]
Subunits in Trichoderma reesei: x * 31000 [Metz 2013]
Molecular weight in Trichoderma reesei: 31000 Da (x * 31000) [Metz 2013]
pH optimum in Trichoderma reesei: 7 (reduction reaction) [Metz 2013]; 9 (oxidation reaction) [Metz 2013]
Cloning in Trichoderma reesei: gene lxr3, phylogenetic analysis, cloning in Escherichia coli strain JM109, expression of N-terminal His-tagged in Saccharomyces cerevisiae strain CEN.PK2-1D [Metz 2013]
Purification in Trichoderma reesei: recombinant N-terminal His-tagged enzyme from Saccharomyces cerevisiae strain CEN.PK2-1D by nickel affinity chromatography [Metz 2013]
Names used in Trichoderma reesei: L-xylulose reductase [Metz 2013]; LXR3 [Metz 2013]

Protein in Rhizomucor pusillus: A0A0M4UR95 [Yamasaki-Yashiki 2017]
Natural substrates and products in Rhizomucor pusillus: xylitol + NADP+ <=> L-xylulose + NADPH + H+ [Yamasaki-Yashiki 2017]
Substrates and products in Rhizomucor pusillus: substrate specificity in oxidation and reduction reactions, overview. No activity with D-mannitol, D-sorbitol, D-xylose, or D-fructose as substrates. D-Xylulose is a poor substrate. Enzyme RpLXR exhibits not only a L-xylulose reductase activity but also a strong dicarbonyl reductase activity [Yamasaki-Yashiki 2017]
Cofactors in Rhizomucor pusillus: the enzyme activity toward L-xylulose with NADH is 3.1% compared to NADPH [Yamasaki-Yashiki 2017]; NADP+ [Yamasaki-Yashiki 2017]; NADPH [Yamasaki-Yashiki 2017]
Metals and ions in Rhizomucor pusillus: Mg2+ (activates) [Yamasaki-Yashiki 2017]; Mn2+ (activates) [Yamasaki-Yashiki 2017]; Zn2+ (activates) [Yamasaki-Yashiki 2017]
Inhibitors (-) in Rhizomucor pusillus: 2-mercaptoethanol (92% inhibition at 5 mM) [Yamasaki-Yashiki 2017]
KM in Rhizomucor pusillus: 8.71 mM for L-xylulose (pH 7.0, 25°C, native enzyme) [Yamasaki-Yashiki 2017]; 13.2 mM for L-xylulose (pH 7.0, 25°C, recombinant enzyme) [Yamasaki-Yashiki 2017]; 225 mM for xylitol (pH 9.6, 25°C, recombinant enzyme) [Yamasaki-Yashiki 2017]; 253 mM for xylitol (pH 9.6, 25°C, native enzyme) [Yamasaki-Yashiki 2017]
Specific activity in Rhizomucor pusillus: 53.9 µmol/min/mg (purified recombinant RpLXR enzyme, reduction of L-xylulose with NADPH as cofactor, pH 7.0, 25°C) [Yamasaki-Yashiki 2017]; 57.8 µmol/min/mg (purified recombinant RpLXR enzyme, oxidation of xylitol with NADP+ as cofactor, pH 9.6, 25°C) [Yamasaki-Yashiki 2017]; 77.3 µmol/min/mg (purified native RpLXR enzyme, oxidation of xylitol with NADP+ as cofactor, pH 9.6, 25°C) [Yamasaki-Yashiki 2017]
Function in Rhizomucor pusillus: evolution (the enzyme belongs to the SDR superfamily) [Yamasaki-Yashiki 2017]; metabolism (enzyme RpLXR is involved in the L-arabinose catabolic pathway) [Yamasaki-Yashiki 2017]
Expression in Rhizomucor pusillus: down-regulated (transcription of the Rplxr3 gene in Rhizomucor pusillus strain NBRC 4578 is inhibited in the presence of D-glucose, D-xylose, and D-mannitol) [Yamasaki-Yashiki 2017]; up-regulated (transcription of the Rplxr3 gene in Rhizomucor pusillus strain NBRC 4578 is induced in the presence of L-arabinose) [Yamasaki-Yashiki 2017]
Localisation in Rhizomucor pusillus: intracellular [Yamasaki-Yashiki 2017]
Source tissue in Rhizomucor pusillus: mycelium [Yamasaki-Yashiki 2017]
Subunits in Rhizomucor pusillus: homotetramer (4 * 29000, SDS-PAGE, 4 * 28341, sequence calculation) [Yamasaki-Yashiki 2017]
Molecular weight in Rhizomucor pusillus: 98000 Da (gel filtration) [Yamasaki-Yashiki 2017]
pH optimum in Rhizomucor pusillus: 6 (reduction of L-xylulose) [Yamasaki-Yashiki 2017]; 9 (oxidation of xylitol) [Yamasaki-Yashiki 2017]
Temperature optimum in Rhizomucor pusillus: 25 °C (assay at) [Yamasaki-Yashiki 2017]
Cloning in Rhizomucor pusillus: gene lxr3, DNA and amino acid sequence determination and analysis, sequence comparisons and phylogenetic analysis, functional recombinant expression in Escherichia coli strain BL21(DE3) [Yamasaki-Yashiki 2017]
Purification in Rhizomucor pusillus: native enzyme from cell-free extract of mycelia by dialysis, ammonium sulfate fractionation, hydrophobic interaction chromatography, again dialysis, followed by hydroxyapatite chromatography, anion exchange chromatography, ultrafiltration, and gel filtration [Yamasaki-Yashiki 2017]
Names used in Rhizomucor pusillus: L-xylulose reductase [Yamasaki-Yashiki 2017]; LXR [Yamasaki-Yashiki 2017]; LXR3 [Yamasaki-Yashiki 2017]; RpLXR [Yamasaki-Yashiki 2017]; Rplxr3 [Yamasaki-Yashiki 2017]

Protein in Scheffersomyces stipitis: studied in [Metzger 1995, Matsushika 2008a, Hou 2007, Matsushika 2009, Matsushika 2008b, Hou 2009]; i.e Pichia stipitis [Khattab 2013]
Substrates and products in Scheffersomyces stipitis: xylitol + NADP+ -> L-xylulose + NADPH + H+ [Metzger 1995]; L-xylulose + NADPH + H+ -> L-xylitol + NADP+ [Matsushika 2009, Matsushika 2008b]; L-xylulose + NADPH + H+ -> L-xylitol + NADP+ (xylulose reductase has about 50% higher activity during xylose consumption than during the coconsumption of glucose and xylose) [Hou 2009]; xylitol + NADP+ -> L-xylulose + NADPH + H+ (engineered enzyme with altered cofactor specificity) [Khattab 2013]
Cofactors in Scheffersomyces stipitis: NAD+ (preference for, coenzyme-binding domain is a beta-alpha-beta-fold typical for NAD+ dehydrogenases) [Metzger 1995]; NADPH [Matsushika 2009, Hou 2009]; NADPH (has a higher affinity for NADPH than for NADH) [Matsushika 2008b]; NADP+ (engineered enzyme with altered cofactor specificity) [Khattab 2013]
Specific activity in Scheffersomyces stipitis: 14.11-15.29 µmol/min/mg (recombinant strains harboring genes Xr and mutated XDH, pH and temperature not specified in the publication) [Khattab 2013]
Function in Scheffersomyces stipitis: metabolism (the redox balance between xylose reductase (XR) and xylitol dehydrogenase (XDH) is thought to be an important factor in effective xylose fermentation) [Khattab 2013]; physiological function (strictly NADPH-dependent XR with mutated strict NADP+-dependent XDH are more effective in increasing bioethanol production and decreasing xylitol accumulation than the wild-type, overview) [Khattab 2013]
Variants in Scheffersomyces stipitis: several mutants per site-directed mutagenesis to change the coenzyme binding specificity, mutants showed reduced NAD+ specificity [Metzger 1995]; D207/I208R/F209S (kcat/Km of mutant enzyme for NAD+ dropps 15fold compared with the native enzyme, kcat/Km for NADP+ increases up to 4100fold) [Hou 2007]; S96C/S99C/Y102C/D207A/I208R/F209S (mutation produces a further 4fold improvement in the kcat/Km for NADP+ compared to mutant enzyme D207/I208R/F209S) [Hou 2007]; enzyme XDH is changed from NAD+-dependent to NADP+-dependent, xylitol accumulation is reduced and ethanol production improved using protein engineering for reversing the dependency of XDH from NAD+ to NADP+. Construction of a set of recombinant Saccharomyces cerevisiae carrying a mutated strictly NADPH-dependent XR and NADP+-dependent XDH genes with overexpression of endogenous xylulokinase (XK), effects of complete NADPH/NADP+ recycling on ethanol fermentation and xylitol accumulation, overview. The mutated strains demonstrate 0% and 10% improvement in ethanol production, and reduced xylitol accumulation, ranging 34.4-54.7% compared with the control strain [Khattab 2013]
Cloning in Scheffersomyces stipitis: a recombinant Saccharomyces cerevisiae strain D-XR/ARSdR/XK, in which protein engineered NADP+-dependent XDH is expressed, shows 40% increased ethanol production and 23% decrease in xylitol excretion as compared with the reference strain D-XR/XDH/XK expressing the wild-type XDH [Matsushika 2008a]; expression of Pichia stipitis mutated XYL2 (D207/I208R/F209S or XYL2 S96C/S99C/Y102C/D207A/I208R/F209S) in Saccharomyces cerevisiae [Hou 2007]; expressed in Saccharomyces cerevisiae strain MA-R4 [Matsushika 2009]; expressed in Saccharomyces cerevisiae strains MA-N2, MA-N3, MA-N4, and MA-N5 [Matsushika 2008b]; expressed in Saccharomyces cerevisiae [Hou 2009]; recombinant overexpression of strictly NADPH-dependent XR with mutated strictly NADP+-dependent XDH leading to increased bioethanol production and decreased xylitol accumulation in Saccharomyces cerevisiae strain D452-2 resulting in mutant strains SK-N1 to SK-N4 [Khattab 2013]
Names used in Scheffersomyces stipitis: xylitol dehydrogenase [Metzger 1995]; NADP(+)-dependent xylitol dehydrogenase [Matsushika 2008a]; XDH [Matsushika 2008a, Matsushika 2009, Khattab 2013]; NAD(P)H-dependent xylose reductase [Matsushika 2008b]; xylose reductase [Hou 2009]; NADP+-dependent xylitol dehydrogenase [Khattab 2013]

References:
[Hickman 1959] Hickman, J.; Ashwell, G. A sensitive and stereospecific enzymatic assay for xylulose (1959), J. Biol. Chem., 234, 758-761.
[Alizade 1976] Alizade, M.A.; Brendel, K.; Gaede, K. Chirality of xylitol-oxidizing enzymes from mammalian liver (1976), FEBS Lett., 67, 41-44.
[Hollmann 1957] Hollmann, S.; Touster, O. The L-xylulose-xylitol enzyme and other polyol dehydrogenases of guinea pig liver mitochondria (1957), J. Biol. Chem., 225, 87-102.
[Touster 1954] Touster, O.; Reynolds, V.H.; Hutcheson, R.M. The reduction of L-xylulose to xylitol by guinea pig liver mitochondria (1954), J. Biol. Chem., 221, 697-709.
[Witteveen 1994] Witteveen, C.F.B.; Weber, F.; Busink, R.; Visser, J. Isolation and characterization of two xylitol dehydrogenases from Aspergillus niger (1994), Microbiology, 140, 1679-1685.
[Metzger 1995] Metzger, M.H.; Hollenberg, C.P. Amino acid substitutions in the yeast Pichia stipitis xylitol dehydrogenase coenzyme-binding domain affect the coenzyme specificity (1995), Eur. J. Biochem., 228, 50-54.
[Nakagawa 2002] Nakagawa, J.; Ishikura, S.; Asami, J.; Isaji, T.; Usami, N.; Hara, A.; Sakurai, T.; Tsuritani, K.; Oda, K.; Takahashi, M.; Yoshimoto, M.; Otsuka, N.; Kitamura, K. Molecular characterization of mammalian dicarbonyl/L-xylulose reductase and its localization in kidney (2002), J. Biol. Chem., 277, 17888-17891.
[Saint-Cyr 2004] Saint-Cyr, A.; Legare, C.; Frenette, G.; Gaudreault, C.; Sullivan, R. P26h and dicarbonyl/L-xylulose reductase are two distinct proteins present in the hamster epididymis (2004), Mol. Reprod. Dev., 69, 137-145.
[Matsushika 2008a] Matsushika, A.; Watanabe, S.; Kodaki, T.; Makino, K.; Sawayama, S. Bioethanol production from xylose by recombinant Saccharomyces cerevisiae expressing xylose reductase, NADP(+)-dependent xylitol dehydrogenase, and xylulokinase (2008), J. Biosci. Bioeng., 105, 296-299.
[Hou 2007] Hou, J.; Shen, Y.; Li, X.P.; Bao, X.M. Effect of the reversal of coenzyme specificity by expression of mutated Pichia stipitis xylitol dehydrogenase in recombinant Saccharomyces cerevisiae (2007), Lett. Appl. Microbiol., 45, 184-189.
[Matsushika 2009] Matsushika, A.; Inoue, H.; Watanabe, S.; Kodaki, T.; Makino, K.; Sawayama, S. Efficient bioethanol production by a recombinant flocculent Saccharomyces cerevisiae strain with a genome-integrated NADP+-dependent xylitol dehydrogenase gene (2009), Appl. Environ. Microbiol., 75, 3818-3822.
[Matsushika 2008b] Matsushika, A.; Watanabe, S.; Kodaki, T.; Makino, K.; Inoue, H.; Murakami, K.; Takimura, O.; Sawayama, S. Expression of protein engineered NADP+-dependent xylitol dehydrogenase increases ethanol production from xylose in recombinant Saccharomyces cerevisiae (2008), Appl. Microbiol. Biotechnol., 81, 243-255.
[Hou 2009] Hou, J.; Vemuri, G.N.; Bao, X.; Olsson, L. Impact of overexpressing NADH kinase on glucose and xylose metabolism in recombinant xylose-utilizing Saccharomyces cerevisiae (2009), Appl. Microbiol. Biotechnol., 82, 909-919.
[Mojzita 2010] Mojzita, D.; Vuoristo, K.; Koivistoinen, O.M.; Penttilae, M.; Richard, P. The true L-xylulose reductase of filamentous fungi identified in Aspergillus niger (2010), FEBS Lett., 584, 3540-3544.
[Metz 2013] Metz, B.; Mojzita, D.; Herold, S.; Kubicek, C.P.; Richard, P.; Seiboth, B. A novel L-xylulose reductase essential for L-arabinose catabolism in Trichoderma reesei (2013), Biochemistry, 52, 2453-2460.
[Son 2011] Son, l.e..T.; Ko, K.M.; Cho, J.H.; Singaravelu, G.; Chatterjee, I.; Choi, T.W.; Song, H.O.; Yu, J.R.; Park, B.J.; Lee, S.K.; Ahnn, J. DHS-21, a dicarbonyl/L-xylulose reductase (DCXR) ortholog, regulates longevity and reproduction in Caenorhabditis elegans (2011), FEBS Lett., 585, 1310-1316.
[Khattab 2013] Khattab, S.M.; Saimura, M.; Kodaki, T. Boost in bioethanol production using recombinant Saccharomyces cerevisiae with mutated strictly NADPH-dependent xylose reductase and NADP+-dependent xylitol dehydrogenase (2013), J. Biotechnol., 165, 153-156.
[Yamasaki-Yashiki 2017] Yamasaki-Yashiki, S.; Komeda, H.; Hoshino, K.; Asano, Y. Characterization and gene cloning of L-xylulose reductase involved in L-arabinose catabolism from the pentose-fermenting fungus Rhizomucor pusillus (2017), Biosci. Biotechnol. Biochem., 81, 1612-1618 .